Kinetic measurements of one enzymatic reaction
Escherichia coli: UDP-3-O-acyl-N-acetylglucosamine deacetylase (EC 3.5.1.108), lpxC (P0A725). Source: UDP-3-O-(R-3-hydroxymyristoyl)-N-acetylglucosamine deacetylase of Escherichia coli is a zinc metalloenzyme (PMID 10026271).
  - forward direction; cofactor Zn2+; rate law Michaelis-Menten; recombinant; pH 5.7, 1 °C; concentration(unknown compound) 1e-07 M, concentration(UDP-3-O-(3-hydroxytetradecanoyl)-N-acetylglucosamine) 5e-07 to 1e-05 M, kcat 0.09 ± 0.01 s^-1, Km(UDP-3-O-(3-hydroxytetradecanoyl)-N-acetylglucosamine) 6e-07 ± 3e-07 M, kcat/Km(UDP-3-O-(3-hydroxytetradecanoyl)-N-acetylglucosamine) 1.4e+05 ± 3e+04 M^-1 s^-1
  - forward direction; cofactor Zn2+; rate law Michaelis-Menten; recombinant; pH 5.5, 30 °C; kcat 3.3 ± 0.2 s^-1, concentration(UDP-3-O-(3-hydroxytetradecanoyl)-N-acetylglucosamine) 5e-07 to 2.5e-05 M, kcat/Km(UDP-3-O-(3-hydroxytetradecanoyl)-N-acetylglucosamine) 1.5e+06 ± 1e+05 M^-1 s^-1, Km(UDP-3-O-(3-hydroxytetradecanoyl)-N-acetylglucosamine) 2.1e-06 ± 5e-07 M, concentration(unknown compound) 1e-09 to 5e-09 M
  - forward direction; inhibited by Zn2+

Reaction: H2O + UDP-3-O-(3-hydroxytetradecanoyl)-N-acetylglucosamine <-> Acetate + UDP-3-O-(3-hydroxytetradecanoyl)-D-glucosamine (SABIO-RK)
Pathways: Lipopolysaccharide biosynthesis; Metabolic pathways
KEGG Reaction: R04587